Pathway figure: Updated working model for the AR showing a bifurcated signaling pathway downstream of cAMP/Epac
Paper: Epac, Rap and Rab3 act in concert to mobilize calcium from sperm’s acrosome during exocytosis. María C Ruete, et al. Cell Commun Signal. 2014;12:43. PMC4156617, F1
Possible Homo sapiens genes, matched automatically to the figure's text: SAMD9L, NSF, AR

Caption: Updated working model for the AR showing a bifurcated signaling pathway downstream of cAMP/Epac. Calcium enters the cell from the extracellular milieu through the SLO-generated pores and activates sAC. Calcium also stimulates, directly or indirectly, the exchange of GDP for GTP on Rab27. Cyclic AMP synthesized by sAC activates Epac and here the signaling pathway splits into two limbs. In one of them, Epac catalyzes the exchange of GDP for GTP on Rap; in the other, cAMP/Epac indirectly activates Rab3. Rap-GTP heads a pathway that leads to acrosomal calcium mobilization (“calcium efflux” in the Figure). Rab3-GTP heads a pathway that leads to the correct assembly of the fusion machinery (“fusion competent SNAREs” in the Figure). Somewhere downstream of Rab3-GTP, there is a unidirectional (Rab3 limb → Rap1 limb) connection between both arms of the pathway. After this point, PTP1B is activated and/or recruited to the sites where it dephosphorylates NSF, derepressing its activity. Next, active, dephospho-NSF, in a complex with α-SNAP, renders SNARE proteins fusion competent. The step catalyzed by active SNAREs converges with the local increase in calcium coming from the acrosome downstream of Rap-GTP to accomplish the final steps of membrane fusion (“AR” in the Figure). Reversible and irreversible AR blockers used in this manuscript are shown in light gray. Adenophostin A (red) binds IP3-sensitive channels and mobilizes acrosomal calcium pharmacologically. PM, plasma membrane; OAM, outer acrosomal membrane. Solid arrows mean there is one step between the terms connected, dashed arrows mean that the number of steps is either unknown or not depicted for simplicity. Modified from [].
